Left side:
- 3-oxo-(18Z,21Z,24Z,27Z,30Z,33Z)-hexatriacontahexaenoyl-CoA [(18Z,21Z,24Z,27Z,30Z,33Z)-3-oxohexatriacontahexaenoyl-CoA(4−)]: CHEBI:74320; formula C57H88N7O18P3S, charge -4; SMILES CC/C=C\C/C=C\C/C=C\C/C=C\C/C=C\C/C=C\CCCCCCCCCCCCCCC(=O)CC(=O)SCCNC(=O)CCNC(=O)[C@H](O)C(C)(C)COP(=O)([O-])OP(=O)([O-])OC[C@H]1O[C@@H](n2cnc3c(N)ncnc32)[C@H](O)[C@@H]1OP(=O)([O-])[O-]
- NADPH [NADPH(4−)]: CHEBI:57783; formula C21H26N7O17P3, charge -4; SMILES NC(=O)C1=CN([C@@H]2O[C@H](COP(=O)([O-])OP(=O)([O-])OC[C@H]3O[C@@H](n4cnc5c(N)ncnc54)[C@H](OP(=O)([O-])[O-])[C@@H]3O)[C@@H](O)[C@H]2O)C=CC1
- H(+) [hydron]: CHEBI:15378; formula H, charge 1; SMILES [H+]
Right side:
- (3R)-hydroxy-(18Z,21Z,24Z,27Z,30Z,33Z)-hexatriacontahexaenoyl-CoA [(3R,18Z,21Z,24Z,27Z,30Z,33Z)-3-hydroxyhexatriacontahexaenoyl-CoA(4−)]: CHEBI:76513; formula C57H90N7O18P3S, charge -4; SMILES CC/C=C\C/C=C\C/C=C\C/C=C\C/C=C\C/C=C\CCCCCCCCCCCCCC[C@@H](O)CC(=O)SCCNC(=O)CCNC(=O)[C@H](O)C(C)(C)COP(=O)([O-])OP(=O)([O-])OC[C@H]1O[C@@H](n2cnc3c(N)ncnc32)[C@H](O)[C@@H]1OP(=O)([O-])[O-]
- NADP(+) [NADP(3−)]: CHEBI:58349; formula C21H25N7O17P3, charge -3; SMILES NC(=O)c1ccc[n+]([C@@H]2O[C@H](COP(=O)([O-])OP(=O)([O-])OC[C@H]3O[C@@H](n4cnc5c(N)ncnc54)[C@H](OP(=O)([O-])[O-])[C@@H]3O)[C@@H](O)[C@H]2O)c1
Reaction SMILES (left to right): CC/C=C\C/C=C\C/C=C\C/C=C\C/C=C\C/C=C\CCCCCCCCCCCCCCC(=O)CC(=O)SCCNC(=O)CCNC(=O)[C@H](O)C(C)(C)COP(=O)([O-])OP(=O)([O-])OC[C@H]1O[C@@H](N2C=NC3=C2N=CN=C3N)[C@H](O)[C@@H]1OP(=O)([O-])[O-].NC(=O)C1=CN([C@@H]2O[C@H](COP(=O)([O-])OP(=O)([O-])OC[C@H]3O[C@@H](N4C=NC5=C4N=CN=C5N)[C@H](OP(=O)([O-])[O-])[C@@H]3O)[C@@H](O)[C@H]2O)C=CC1.[H+]>>CC/C=C\C/C=C\C/C=C\C/C=C\C/C=C\C/C=C\CCCCCCCCCCCCCC[C@@H](O)CC(=O)SCCNC(=O)CCNC(=O)[C@H](O)C(C)(C)COP(=O)([O-])OP(=O)([O-])OC[C@H]1O[C@@H](N2C=NC3=C2N=CN=C3N)[C@H](O)[C@@H]1OP(=O)([O-])[O-].NC(=O)C1=CC=C[N+]([C@@H]2O[C@H](COP(=O)([O-])OP(=O)([O-])OC[C@H]3O[C@@H](N4C=NC5=C4N=CN=C5N)[C@H](OP(=O)([O-])[O-])[C@@H]3O)[C@@H](O)[C@H]2O)=C1
Status: approved, chemically balanced.

Literature: PMID:12482854

These participants make up RHEA:39635: 3-oxo-(18Z,21Z,24Z,27Z,30Z,33Z)-hexatriacontahexaenoyl-CoA + NADPH + H(+) = (3R)-hydroxy-(18Z,21Z,24Z,27Z,30Z,33Z)-hexatriacontahexaenoyl-CoA + NADP(+)
Gene Ontology function: GO:0018454 acetoacetyl-CoA reductase activity
Specific form of: a very-long-chain (3R)-3-hydroxyacyl-CoA + NADP(+) = a very-long-chain 3-oxoacyl-CoA + NADPH + H(+) (RHEA:48680)
